galena oxidation

Source: MetaCyc pathway diagram

Processes:
1. galena + 2 H+ + sulfate => anglesite + hydrogen sulfide

Identifier: P301-PWY
